ELAVL3 (ELAV (embryonic lethal, abnormal vision, Drosophila)-like 3 (Hu antigen C))
Signalling relations curated in SPIKE. Organism: Homo sapiens.

- Interacts with: CELF3 (IP) [PMID 16713569]; QKI (IP) [PMID 16713569]; EWSR1 (IP) [PMID 16189514, 16713569]; RBPMS (IP) [PMID 16713569]